Rapamycin Enhances the Anti-Cancer Effect of Dasatinib by Suppressing Src/PI3K/mTOR Pathway in NSCLC Cells
Rapamycin Enhances the Anti-Cancer Effect of Dasatinib by Suppressing Src/PI3K/mTOR Pathway in NSCLC Cells. Bin Chen, et al. PLoS One. 2015;10(6):e0129663. PMC4465694, F8

Dasatinib-induced Src inhibition further suppressed the activation of mTOR via PI3K-Akt signaling pathway. The inhibition of mTOR by Rapamycin potentially facilitates Dasatinib-induced Src deactivation (dash line), thereby results in the enhanced up-regulation of CDK inhibitor proteins and cell cycle arrest via PI3K/AKT pathway. Meanwhile, the combination of Dasatinib with Rapamycin induces inhibition of cell migration and invasion through suppressing Src/PI3K/AKT signaling.

Text mining of the figure suggests these Homo sapiens genes: SRC, MTOR, FOXO1, CDH1
Text mining of the figure suggests these Mus musculus genes: Src, Mtor, Foxo1, Cdh1
